P38 MAPK signal transduction in melanogenesis
p38 Regulates Pigmentation via Proteasomal Degradation of Tyrosinase. Barbara Bellei, et al. J Biol Chem. 2010 Mar 5;285(10):7288-7299. PMC2844177, FIGURE 9

Model of contribution of p38 MAPK signal transduction in melanogenesis. The activation of p38 by UV irradiation could directly stimulate melanogenesis increasing Usf-1-dependent transcription of tyrosinase gene (). Elevation of cAMP content leads to PKA activation and stimulation of Mitf transcription resulting in stimulation of tyrosinase, TRP-1, and DCT gene expression. Stimulation of MC1R activates ERK1/2 cascade promoting Mitf transcriptional activity and its degradation at the same time. Stimulation of MC1R by α-MSH also phosphorylates p38 MAPK. We propose that similar to ERK1/2, p38 activation could repress melanin synthesis, preventing excessive production of melanin synthesis through the accelerate degradation of melanogenic enzymes (dotted lines/arrows). p38, as well as ERK1/2, might represent a feedback system that controls tyrosinase family protein turnover, balancing the strong induction via the cAMP/PKA pathway.

Candidate Homo sapiens genes, from OCR of the figure and alias matching: MC1R, USF1, MITF, DCT
